Clopidogrel
Homo sapiens, Comparative Toxicogenomics Database, MeSH D000077144

Clopidogrel results in increased expression of mRNA:
- CYP2B6, CYP3A4, PCK1, THRSP (PMID 31312845)
- MIR155, MIR363, MIR663A (PMID 33208005)
- CCL4, CCL5 (PMID 16856976)
- THBS1, TP53 (PMID 9447704)

Clopidogrel results in decreased activity of protein:
- ABCB4, SLC10A1, SLCO1B1, SLCO1B3, UGT2B7 (PMID 39023798)
- CYP1A1, CYP1B1 (PMID 33814510)
- ABCB1 (PMID 17112805)

Clopidogrel results in decreased expression of mRNA:
- G6PC1, SCD (PMID 31312845)
- ABCB1 (PMID 17112805)
- MIR17 (PMID 33208005)

Clopidogrel results in decreased expression of protein:
- OCLN, TJP1 (PMID 23220562)
- ABCB1 (PMID 17112805)

Clopidogrel results in increased expression of protein:
- THBS1, TP53 (PMID 9447704)

Clopidogrel results in decreased secretion of protein:
- BDNF (PMID 21803431)

Clopidogrel affects the localization of protein mutant form:
- NR1I3 (PMID 31312845)

Clopidogrel results in increased expression of:
- THBS1 (PMID 11875746)

Interactions in context:
- ABCB1 gene affects the reaction [CYP2C19 gene affects the susceptibility to Clopidogrel] (PMID 19934793)
- ABCB1 gene affects the susceptibility to Clopidogrel (PMID 17112805)
- ABCB1 gene polymorphism affects the susceptibility to Clopidogrel (PMID 20180610)
- ABCB1 gene SNP affects the susceptibility to Clopidogrel (PMID 19106083)
- ABCB1 protein results in decreased uptake of Clopidogrel (PMID 17112805)
- ABCB1 protein results in increased secretion of Clopidogrel (PMID 17112805)
- Clopidogrel inhibits the reaction [Adenosine Diphosphate results in increased expression of CD40LG protein] (PMID 11297035)
- CYP1A2 protein results in increased oxidation of and results in increased cleavage of Clopidogrel metabolite (PMID 19170597)
- CYP1A2 protein results in increased oxidation of Clopidogrel (PMID 19812348)
- furafylline inhibits the reaction [CYP1A2 protein results in increased oxidation of Clopidogrel] (PMID 19812348)
- [Clopidogrel co-treated with NR1I3 protein mutant form] results in increased expression of CYP2B6 mRNA (PMID 31312845)
- CYP2B6 protein results in increased oxidation of Clopidogrel (PMID 19812348)
- CYP2C19 gene affects the reaction [Clopidogrel affects the phosphorylation of VASP protein] (PMID 16772608)
- CYP2C19 gene affects the susceptibility to [Adenosine Diphosphate co-treated with Clopidogrel] (PMID 16772608)
- CYP2C19 gene affects the susceptibility to Clopidogrel (PMID 18532997, 19429918, 19463375)
- CYP2C19 gene polymorphism affects the abundance of Clopidogrel metabolite (PMID 20217574)
- CYP2C19 gene polymorphism affects the susceptibility to Clopidogrel (PMID 20166430, 20180610, 20620727)
- CYP2C19 gene polymorphism results in decreased metabolism of and results in decreased activity of Clopidogrel (PMID 20180610)
- CYP2C19 gene polymorphism results in decreased metabolism of Clopidogrel (PMID 19106084)
- CYP2C19 gene polymorphism results in decreased susceptibility to Clopidogrel (PMID 19106084)
- CYP2C19 gene polymorphism results in increased susceptibility to Clopidogrel (PMID 20083681)
- CYP2C19 gene SNP affects the susceptibility to Clopidogrel (PMID 17900275)
- CYP2C19 gene SNP promotes the reaction [CYP2C19 gene SNP affects the susceptibility to Clopidogrel] (PMID 19106083)
- CYP2C19 gene SNP results in decreased metabolism of Clopidogrel (PMID 17900275)
- CYP2C19 gene SNP results in decreased susceptibility to Clopidogrel (PMID 17697139, 19576320)
- CYP2C19 gene SNP results in increased susceptibility to Clopidogrel (PMID 19496924)
- CYP2C19 protein results in increased metabolism of and results in increased activity of Clopidogrel (PMID 20180610)
- CYP2C19 protein results in increased metabolism of Clopidogrel (PMID 18532997)
- CYP2C19 protein results in increased oxidation of and results in increased cleavage of Clopidogrel metabolite (PMID 19170597)
- CYP2C19 protein results in increased oxidation of Clopidogrel (PMID 19812348)
- CYP2C9 gene affects the reaction [CYP2C19 gene affects the susceptibility to Clopidogrel] (PMID 19926050, 19934793)
- N-3-benzylnirvanol inhibits the reaction [CYP2C19 protein results in increased oxidation of Clopidogrel] (PMID 19812348)
- Omeprazole inhibits the reaction [CYP2C19 protein results in increased oxidation of Clopidogrel] (PMID 19812348)
- P2RY12 gene SNP affects the reaction [CYP2C19 gene SNP affects the susceptibility to Clopidogrel] (PMID 18577829)
- CYP2C8 protein results in increased oxidation of and results in increased cleavage of Clopidogrel metabolite (PMID 19170597)
- CYP2C9 gene SNP affects the susceptibility to Clopidogrel (PMID 17900275)
- CYP2C9 gene SNP results in decreased metabolism of Clopidogrel (PMID 17900275)
- CYP2C9 protein results in increased oxidation of and results in increased cleavage of Clopidogrel metabolite (PMID 19170597)
- CYP2D6 protein results in increased oxidation of and results in increased cleavage of Clopidogrel metabolite (PMID 19170597)
- CYP3A4 gene polymorphism affects the susceptibility to Clopidogrel (PMID 16645157)
- CYP3A4 protein results in increased degradation of Clopidogrel (PMID 22651985)
- CYP3A4 protein results in increased oxidation of and results in increased cleavage of Clopidogrel metabolite (PMID 19170597)
- CYP3A4 protein results in increased susceptibility to Clopidogrel (PMID 22651985)
- Ketoconazole inhibits the reaction [CYP3A4 protein results in increased degradation of Clopidogrel] (PMID 22651985)
- Ketoconazole inhibits the reaction [CYP3A4 protein results in increased susceptibility to Clopidogrel] (PMID 22651985)
- CYP3A5 gene polymorphism affects the susceptibility to Clopidogrel (PMID 16754899)
- CYP3A5 protein results in increased oxidation of and results in increased cleavage of Clopidogrel metabolite (PMID 19170597)
- F2R gene SNP affects the susceptibility to Clopidogrel (PMID 16194864)
- Clopidogrel promotes the reaction [Silicon Dioxide analog results in increased expression of IL6 protein] (PMID 24793913)
- IL6 protein results in increased susceptibility to Clopidogrel (PMID 17537833)
- ITGA2 gene SNP affects the susceptibility to [Aspirin co-treated with Clopidogrel] (PMID 15205592, 16214444)
- ITGA2 gene SNP affects the susceptibility to [Aspirin co-treated with Clopidogrel co-treated with Adenosine Diphosphate] (PMID 16214444)
- ITGA2 gene SNP affects the susceptibility to [Aspirin co-treated with Clopidogrel co-treated with Epinephrine] (PMID 16214444)
- ITGB3 gene SNP affects the susceptibility to Clopidogrel (PMID 15166949)
- ITGB3 gene SNP results in decreased susceptibility to Clopidogrel (PMID 19530321)
- Clopidogrel promotes the reaction [MED1 protein binds to NR1I3 protein alternative form] (PMID 31312845)
- Clopidogrel binds to and results in increased activity of NR1I3 protein alternative form (PMID 31312845)
- Clopidogrel inhibits the reaction [ethyl (5-(diethylglycyl)-10,11-dihydro-5H-dibenzo(b,f)azepin-3-yl)carbamate results in decreased activity of NR1I3 protein] (PMID 31312845)
- SB 203580 inhibits the reaction [Clopidogrel results in decreased expression of OCLN protein] (PMID 23220562)
- Clopidogrel binds to and results in decreased activity of P2RY12 protein (PMID 22129738)
- P2RY12 gene affects the susceptibility to Clopidogrel (PMID 18485500, 20031628)
- P2RY12 gene SNP affects the susceptibility to Clopidogrel (PMID 15933261)
- P2RY12 protein affects the susceptibility to Clopidogrel (PMID 18404433)
- PON1 gene polymorphism affects the susceptibility to Clopidogrel (PMID 21170047)
- PON1 protein results in increased metabolism of and results in increased activity of Clopidogrel (PMID 21170047)
- SB 203580 inhibits the reaction [Clopidogrel results in decreased expression of TJP1 protein] (PMID 23220562)

Effects on cell and tissue processes:
- Clopidogrel results in increased apoptotic process, in Stomach, Epithelial Cells, Cell Line, Transformed (PMID 33208005)
- DUSP10 protein inhibits the reaction [Clopidogrel results in increased apoptotic process], in Stomach, Epithelial Cells, Cell Line, Transformed (PMID 33208005)
- MIR363 mRNA inhibits the reaction [Clopidogrel results in increased apoptotic process], in Stomach, Epithelial Cells, Cell Line, Transformed (PMID 33208005)
- Clopidogrel results in decreased cellular metabolic process, in Stomach, Epithelial Cells, Cell Line, Transformed (PMID 33208005)
- DUSP10 protein affects the reaction [MIR363 mRNA affects the reaction [Clopidogrel results in decreased cellular metabolic process]], in Stomach, Epithelial Cells, Cell Line, Transformed (PMID 33208005)
- MIR363 mRNA affects the reaction [Clopidogrel results in decreased cellular metabolic process], in Stomach, Epithelial Cells, Cell Line, Transformed (PMID 33208005)
- MIR363 mRNA promotes the reaction [Clopidogrel results in decreased cellular metabolic process], in Stomach, Epithelial Cells, Cell Line, Transformed (PMID 33208005)
- Clopidogrel results in increased protein import into nucleus, in COS Cells (PMID 31312845)
- [Clopidogrel results in increased protein import into nucleus] which results in increased localization of NR1I3 protein mutant form, in COS Cells (PMID 31312845)
- Clopidogrel results in decreased vasodilation, in Cardiovascular System (PMID 20360429)
